icariin
Mus musculus, Comparative Toxicogenomics Database, MeSH C056599

Icariin results in increased expression of mRNA:
- Mir146b, Mir183, Mir199b, Mir200a, Mir200b, Mir203, Mir205, Mir21a, Mir30e, Mir429, Mir511, Mir674, Mir7030, Mir7j (PMID 30533443)
- Bglap, Bmp4, Id1, Runx2, Spp1 (PMID 18295595)
- Adrb1, Gata4, Nkx2-5 (PMID 16490167)
- Bmp2, Smad4, Tnfrsf11b (PMID 19747809)
- Cyp11a1, Hsd3b1, Nr5a1 (PMID 31175881)
- Fos, Jun, Mef2c (PMID 18423597)
- Nfe2l1, Ppara, Ppargc1a (PMID 17883938)
- Myh6, Myl2 (PMID 15780198)
- Cartpt (PMID 19858766)
- Hsd3b (PMID 35259346)
- Trp53 (PMID 15878162)

Icariin results in decreased expression of mRNA:
- Mir1224, Mir139, Mir140, Mir150, Mir1931, Mir1971, Mir2137, Mir2861, Mir3072, Mir3077, Mir3547, Mir455, Mir5107, Mir5126, Mir5130, Mir6366, Mir6368, Mir6906, Mir6931, Mir6968, Mir7001, Mir7045, Mir705, Mir7070, Mir7082, Mir7118, Mir8101, Mir8110 (PMID 30533443)
- Tnfsf11 (PMID 19747809)

Icariin results in increased expression of protein:
- Cyp11a1, Hsd3b1, Nr5a1 (PMID 31175881)
- Nfe2l1, Ppara, Ppargc1a (PMID 17883938)
- Fos, Jun (PMID 18423597)
- Cartpt (PMID 19858766)
- Hsd3b (PMID 35259346)
- Trp53 (PMID 15878162)

Icariin results in increased phosphorylation of protein:
- Akt1, Creb1, Src (PMID 35259346)
- Mapk1, Mapk3 (PMID 18423597)

Icariin affects the localization of protein:
- Mef2c (PMID 18423597)

Interactions in context:
- afimoxifene inhibits the reaction [icariin results in increased phosphorylation of AKT1 protein] (PMID 35259346)
- icariin affects the reaction [Diethylhexyl Phthalate affects the phosphorylation of AKT1 protein] (PMID 35259346)
- icariin inhibits the reaction [Diethylhexyl Phthalate results in decreased phosphorylation of AKT1 protein] (PMID 35259346)
- icariin inhibits the reaction [MK 2206 results in decreased phosphorylation of AKT1 protein] (PMID 35259346)
- icariin inhibits the reaction [Folic Acid results in decreased expression of ASPG protein] (PMID 38272249)
- NOG protein inhibits the reaction [icariin results in increased expression of BGLAP mRNA] (PMID 18295595)
- SMAD6 protein inhibits the reaction [icariin results in increased expression of BGLAP mRNA] (PMID 18295595)
- NOG protein inhibits the reaction [icariin results in increased expression of BMP2 mRNA] (PMID 19747809)
- icariin inhibits the reaction [Folic Acid results in increased expression of C3 protein] (PMID 38272249)
- icariin inhibits the reaction [Diethylhexyl Phthalate results in decreased phosphorylation of CREB1 protein] (PMID 35259346)
- icariin inhibits the reaction [MK 2206 results in decreased phosphorylation of CREB1 protein] (PMID 35259346)
- [naphthol AS-E phosphate co-treated with icariin] results in increased phosphorylation of CREB1 protein (PMID 35259346)
- [icariin co-treated with Diethylhexyl Phthalate] results in increased expression of CYP11A1 mRNA (PMID 31175881)
- [icariin co-treated with naphthol AS-E phosphate] results in decreased expression of CYP11A1 protein (PMID 35259346)
- icariin inhibits the reaction [Diethylhexyl Phthalate results in decreased expression of CYP11A1 protein] (PMID 31175881, 35259346)
- icariin inhibits the reaction [MK 2206 results in decreased expression of CYP11A1 protein] (PMID 35259346)
- [MK 2206 co-treated with icariin] results in increased expression of CYP11A1 mRNA (PMID 35259346)
- icariin inhibits the reaction [Folic Acid results in decreased expression of CYP2E1 protein] (PMID 38272249)
- icariin inhibits the reaction [Folic Acid results in decreased expression of DNAJC12 protein] (PMID 38272249)
- icariin inhibits the reaction [Folic Acid results in increased expression of FGA protein] (PMID 38272249)
- icariin inhibits the reaction [Folic Acid results in increased expression of FGB protein] (PMID 38272249)
- icariin inhibits the reaction [Folic Acid results in increased expression of FGG protein] (PMID 38272249)
- SB 203580 inhibits the reaction [icariin results in increased expression of FOS protein] (PMID 18423597)
- U 0126 inhibits the reaction [icariin results in increased expression of FOS protein] (PMID 18423597)
- icariin inhibits the reaction [Folic Acid results in increased expression of HAVCR1 mRNA] (PMID 38272249)
- icariin inhibits the reaction [Folic Acid results in increased expression of HAVCR1 protein] (PMID 38272249)
- icariin inhibits the reaction [Folic Acid results in increased expression of HP protein] (PMID 38272249)
- [icariin co-treated with naphthol AS-E phosphate] results in decreased expression of HSD3B protein (PMID 35259346)
- icariin inhibits the reaction [Diethylhexyl Phthalate results in decreased expression of HSD3B protein] (PMID 35259346)
- icariin inhibits the reaction [MK 2206 results in decreased expression of HSD3B mRNA] (PMID 35259346)
- icariin inhibits the reaction [MK 2206 results in decreased expression of HSD3B protein] (PMID 35259346)
- icariin inhibits the reaction [Diethylhexyl Phthalate results in decreased expression of HSD3B1 mRNA] (PMID 31175881)
- icariin inhibits the reaction [Diethylhexyl Phthalate results in decreased expression of HSD3B1 protein] (PMID 31175881)
- icariin inhibits the reaction [Folic Acid results in increased expression of ITIH4 protein] (PMID 38272249)
- SB 203580 inhibits the reaction [icariin results in increased expression of JUN protein] (PMID 18423597)
- U 0126 inhibits the reaction [icariin results in increased expression of JUN protein] (PMID 18423597)
- icariin inhibits the reaction [Folic Acid results in decreased expression of KL mRNA] (PMID 38272249)
- icariin inhibits the reaction [Folic Acid results in increased expression of KLHL11 protein] (PMID 38272249)
- icariin inhibits the reaction [Folic Acid results in increased expression of LCN2 mRNA] (PMID 38272249)
- U 0126 inhibits the reaction [icariin results in increased phosphorylation of MAPK1 protein] (PMID 18423597)
- U 0126 inhibits the reaction [icariin results in increased phosphorylation of MAPK3 protein] (PMID 18423597)
- SB 203580 inhibits the reaction [icariin affects the localization of MEF2C protein] (PMID 18423597)
- SB 203580 inhibits the reaction [icariin results in increased expression of MEF2C mRNA] (PMID 18423597)
- U 0126 inhibits the reaction [icariin affects the localization of MEF2C protein] (PMID 18423597)
- U 0126 inhibits the reaction [icariin results in increased expression of MEF2C mRNA] (PMID 18423597)
- icariin inhibits the reaction [Folic Acid results in increased expression of MT1 protein] (PMID 38272249)
- icariin inhibits the reaction [Folic Acid results in increased expression of MT2 protein] (PMID 38272249)
- icariin inhibits the reaction [Folic Acid results in increased expression of MUP1 protein] (PMID 38272249)
- icariin inhibits the reaction [Folic Acid results in increased expression of MUP2 protein] (PMID 38272249)
- icariin inhibits the reaction [Folic Acid results in increased expression of MUP3 protein] (PMID 38272249)
- icariin inhibits the reaction [Lipopolysaccharides results in increased phosphorylation of and results in increased degradation of NFKBIA protein] (PMID 20686223)
- icariin results in increased phosphorylation of and results in increased degradation of NFKBIA protein (PMID 18423597)
- SB 203580 inhibits the reaction [icariin results in increased phosphorylation of and results in increased degradation of NFKBIA protein] (PMID 18423597)
- U 0126 inhibits the reaction [icariin results in increased phosphorylation of and results in increased degradation of NFKBIA protein] (PMID 18423597)
- NOG protein inhibits the reaction [icariin results in decreased expression of TNFSF11 mRNA] (PMID 19747809)
- NOG protein inhibits the reaction [icariin results in increased expression of RUNX2 mRNA] (PMID 18295595, 19747809)
- NOG protein inhibits the reaction [icariin results in increased expression of SMAD4 mRNA] (PMID 19747809)
- NOG protein inhibits the reaction [icariin results in increased expression of SPP1 mRNA] (PMID 18295595)
- NOG protein inhibits the reaction [icariin results in increased expression of TNFRSF11B mRNA] (PMID 19747809)
- icariin inhibits the reaction [Lipopolysaccharides results in increased expression of NOS2 mRNA] (PMID 20686223)
- icariin inhibits the reaction [Lipopolysaccharides results in increased expression of NOS2 protein] (PMID 20686223)
- icariin inhibits the reaction [Folic Acid results in decreased expression of NPR3 protein] (PMID 38272249)
- icariin inhibits the reaction [Diethylhexyl Phthalate results in decreased expression of NR5A1 mRNA] (PMID 31175881)
- icariin inhibits the reaction [Diethylhexyl Phthalate results in decreased expression of NR5A1 protein] (PMID 31175881, 35259346)
- icariin inhibits the reaction [Folic Acid results in increased expression of ORM1 protein] (PMID 38272249)
- icariin inhibits the reaction [Folic Acid results in decreased expression of PAH protein] (PMID 38272249)
- icariin inhibits the reaction [Folic Acid results in decreased expression of PCK1 protein] (PMID 38272249)
- icariin inhibits the reaction [Folic Acid results in increased expression of PF4 protein] (PMID 38272249)
- icariin inhibits the reaction [Lipopolysaccharides results in increased expression of PTGS2 mRNA] (PMID 20686223)
- icariin inhibits the reaction [Lipopolysaccharides results in increased expression of PTGS2 protein] (PMID 20686223)
- icariin inhibits the reaction [Lipopolysaccharides results in increased localization of RELA protein] (PMID 20686223)
- icariin results in increased expression of and affects the localization of RELA protein (PMID 18423597)
- SB 203580 inhibits the reaction [icariin results in increased expression of and affects the localization of RELA protein] (PMID 18423597)
- U 0126 inhibits the reaction [icariin results in increased expression of and affects the localization of RELA protein] (PMID 18423597)
- icariin inhibits the reaction [Folic Acid results in increased expression of SAA2 protein] (PMID 38272249)
- icariin inhibits the reaction [Folic Acid results in increased expression of SERPINA3M protein] (PMID 38272249)
- icariin inhibits the reaction [Folic Acid results in increased expression of SERPINA3N protein] (PMID 38272249)
- icariin promotes the reaction [[Oxygen deficiency co-treated with Glucose deficiency] results in increased expression of SIRT1 mRNA] (PMID 19303870)
- icariin promotes the reaction [[Oxygen deficiency co-treated with Glucose deficiency] results in increased expression of SIRT1 protein] (PMID 19303870)
- SB 203580 inhibits the reaction [icariin promotes the reaction [[Oxygen deficiency co-treated with Glucose deficiency] results in increased expression of SIRT1 mRNA]] (PMID 19303870)
- SB 203580 inhibits the reaction [icariin promotes the reaction [[Oxygen deficiency co-treated with Glucose deficiency] results in increased expression of SIRT1 protein]] (PMID 19303870)
- icariin inhibits the reaction [Folic Acid results in decreased expression of SLC13A2 protein] (PMID 38272249)
- icariin inhibits the reaction [Folic Acid results in decreased expression of SLC22A1 protein] (PMID 38272249)
- icariin inhibits the reaction [Folic Acid results in decreased expression of SLC22A6 protein] (PMID 38272249)
- icariin inhibits the reaction [Folic Acid results in decreased expression of SLC22A8 protein] (PMID 38272249)
- icariin inhibits the reaction [Folic Acid results in decreased expression of SLC2A2 protein] (PMID 38272249)
- icariin inhibits the reaction [Folic Acid results in decreased expression of SLC34A1 protein] (PMID 38272249)
- icariin inhibits the reaction [Folic Acid results in decreased expression of SLC34A3 protein] (PMID 38272249)
- icariin inhibits the reaction [Folic Acid results in decreased expression of SLC6A13 protein] (PMID 38272249)
- SMAD6 protein inhibits the reaction [icariin results in increased expression of SPP1 mRNA] (PMID 18295595)
- icariin inhibits the reaction [Folic Acid results in increased expression of SPP1 protein] (PMID 38272249)
- afimoxifene inhibits the reaction [icariin results in increased phosphorylation of SRC protein] (PMID 35259346)
- icariin inhibits the reaction [Diethylhexyl Phthalate results in decreased phosphorylation of SRC protein] (PMID 35259346)
- icariin inhibits the reaction [Lipopolysaccharides results in increased expression of TNF mRNA] (PMID 20686223)
- icariin inhibits the reaction [Lipopolysaccharides results in increased expression of TNF protein] (PMID 20686223)
- icariin inhibits the reaction [Folic Acid results in decreased expression of TTC36 protein] (PMID 38272249)

Effects on cell and tissue processes:
- icariin inhibits the reaction [Diethylhexyl Phthalate results in decreased cell population proliferation], in Leydig Cells, Cells, Cultured (PMID 31175881)
- icariin promotes the reaction [INS protein results in increased establishment of protein localization to plasma membrane], in 3T3-L1 Cells (PMID 30591588)
- icariin promotes the reaction [[INS protein results in increased establishment of protein localization to plasma membrane] which affects the localization of SLC2A4 protein], in 3T3-L1 Cells (PMID 30591588)
- icariin inhibits the reaction [Diethylhexyl Phthalate results in increased reactive oxygen species biosynthetic process], in Leydig Cells, Cells, Cultured, Intracellular Space (PMID 31175881)
- icariin inhibits the reaction [Diethylhexyl Phthalate affects regulation of mitochondrial membrane potential], in Leydig Cells, Cells, Cultured, Mitochondria (PMID 31175881)
- icariin inhibits the reaction [Diethylhexyl Phthalate affects seminiferous tubule development], in Seminiferous Tubules (PMID 31175881)
- icariin inhibits the reaction [Diethylhexyl Phthalate results in decreased spermatogenesis], in Testis (PMID 31175881)
- icariin affects testosterone secretion, in Leydig Cells, Cells, Cultured (PMID 35259346)
- [icariin affects testosterone secretion] which results in increased secretion of Testosterone, in Leydig Cells, Cells, Cultured (PMID 35259346)
- icariin inhibits the reaction [Diethylhexyl Phthalate results in decreased testosterone secretion], in Leydig Cells, Cells, Cultured (PMID 31175881)
- icariin inhibits the reaction [[MK 2206 affects testosterone secretion] which results in decreased secretion of Testosterone], in Leydig Cells, Cells, Cultured (PMID 35259346)
